Regulation of the early myogenic transcriptional program by the kinome
The myogenic kinome: protein kinases critical to mammalian skeletal myogenesis. James DR Knight, et al. Skelet Muscle. 2011;1:29-29. PMC3180440, F2

Regulation of the early myogenic transcriptional program by the kinome. The figure shows the mechanisms by which the kinases described in the text coordinate embryonic precursor activation, myoblast proliferation and the prevention of premature myoblast differentiation. Wnt1 and Wnt7a stimulation of precursor cells activates protein kinase A (PKA), which, through the phosphorylation of CREB, induces the expression of the myogenic transcription factors Myf5, MyoD and Pax3, resulting in the myogenic commitment of embryonic precursors. PKA then prevents the premature differentiation of proliferating myoblasts by phosphorylating and inhibiting the transcriptional activity of MEF2D. The cyclin-dependent kinases (CDKs) regulate cell cycle transitions and are activated at the appropriate time by the availability of their respective cyclins, depicted in the boxed inset. Cell cycle progression is achieved by the CDKs through the phosphorylation of Rb, which, when phosphorylated, is unable to bind and inhibit the E2F family of transcription factors that promote the expression of genes involved in cell division. Phosphorylation of Rb by the CDKs also prevents it from associating with and transactivating MyoD, thereby inhibiting cell cycle exit and differentiation. Cell cycle exit is further prevented by the proteolytic degradation of MyoD that results from direct CDK phosphorylation. The extracellular signal-regulated kinase (ERK) is activated by growth factors such as fibroblast growth factor and insulin-like growth factor (IGF), although the substrates ERK acts on to promote proliferation and inhibit differentiation are unknown. IGF also activates the Akt1 pathway and stimulates proliferation when myoblasts are subconfluent. Phosphorylation of FoxO1 by Akt1 prevents this transcription factor from accumulating in the nucleus, inhibiting the expression of genes involved in cell cycle exit, such as p27.

Text mining of the figure suggests these Homo sapiens genes: GIP, PDK1, AKT1, CDK1, CDK4, CDK6, CDK2, FOXO1
